Reaction: 3 Malonyl-CoA <-> 3 Coenzyme A + 2 CO2 + 4-Hydroxy-6-acetyl-2-pyranone (SABIO-RK)

Mycobacterium tuberculosis: Acyltransferases (EC 2.3.1), pks18 (P9WPF1). Source: A new family of type III polyketide synthases in Mycobacterium tuberculosis (PMID 12941968).
  - Malonyl-CoA => 4-Hydroxy-6-acetyl-2-pyranone + Coenzyme A + CO2; recombinant; pH 7.5, 30 °C; concentration(unknown compound) 0.6 mg/ml, concentration(Malonyl-CoA) 0.0001 M, kcat/Km(Malonyl-CoA) 4.8 M^-1 s^-1, concentration(Malonyl-CoA) 5e-07 to 0.0002 M, Km(Malonyl-CoA) 5.84e-05 M, kcat 0.0002833 s^-1